# KCS10, 3-ketoacyl-CoA synthase 10 (Arabidopsis thaliana)

Lipid-related gene in the LIPID MAPS Proteome Database (LMP009692). Gene ID 817165. UniProt Q570B4.

Synonyms: 3-ketoacyl-CoA synthase 10; FDH; FIDDLEHEAD; KCS10; T1D16.11; T1D16_11
Alternate names: 3-ketoacyl-CoA synthase 10
EC Number: 2.3.1.199
Summary: epidermis-specific, encodes KCS10, a putative 3-ketoacyl-CoA synthase. probably involved in the synthesis of long-chain lipids found in the cuticle.
Catalytic Activity: A very-long-chain acyl-CoA + malonyl-CoA = CoA + a very-long-chain 3-oxoacyl-CoA + CO(2).
Disruption Phenotype: In additions to several malformations due to organ fusion, plants lacking FDH demonstrate an enhanced cell wall permeability, reduced trichome formation, and are female sterile. {ECO:0000269 PubMed:10559443}.
Function: Contributes to cuticular wax and suberin biosynthesis. Prevents the postgenital fusion of epiderm cells in organs in contact, as well as ectopic pollen hydration and germination. Required during ovules formation. May regulate an epidermis- specific developmental program during gynoecial ontogeny. {ECO:0000269 PubMed:10559443, ECO:0000269 PubMed:10655527, ECO:0000269 PubMed:1644226, ECO:0000269 PubMed:8416837, ECO:0000269 PubMed:9299123, ECO:0000269 PubMed:9611177}.
Induction: Repressed by herbicides such as flufenacet and benfuresate. {ECO:0000269 PubMed:12916765}.
Pathway: Lipid metabolism; fatty acid biosynthesis.
Similarity: Belongs to the chalcone/stilbene synthases family. {ECO:0000305}.
Similarity: Contains 1 FAE (fatty acid elongase) domain. {ECO:0000305}.
Subcellular Location: Membrane {ECO:0000305}; Multi-pass membrane protein {ECO:0000305}.
Tissue Specificity: Mostly expressed in epidermal cells of floral and vegetative meristems and, to a lower extent, of leaves and coleoptiles, especially in young tissues. Also present in trichomes and phloem. {ECO:0000269 PubMed:10559443, ECO:0000269 PubMed:10655527}.
KEGG pathways: Biosynthesis of secondary metabolites; Fatty acid biosynthesis, elongation, endoplasmic reticulum; Fatty acid elongation
GO function: transferase activity, transferring acyl groups other than amino-acyl groups (IEA)
GO process: fatty acid biosynthetic process (IEA); response to cold (IEP); response to karrikin (IEP); response to light stimulus (IEP)
GO component: endoplasmic reticulum (IDA); integral component of membrane (IEA); membrane (IDA)
Domains: 3-Oxoacyl-[acyl-carrier-protein (ACP)] synthase III C-terminal; FAE1/Type III polyketide synthase-like protein; Thiolase-like; Thiolase-like, subgroup; Very-long-chain 3-ketoacyl-CoA synthase